Organism: Homo sapiens

Regulation collected from pathway and interaction resources:
Binding partners, no direction known: APPBP2 [HuRI, IntAct; PMID 25416956, 32296183]; ATP1B1 [HPRD, SPIKE; PMID 12093728, 16189514]; SGTA [HuRI, IntAct; PMID 25416956, 32296183]

Intercellular roles and location: ion channel, plasma membrane, plasma membrane transmembrane, transmembrane, transmembrane predicted, transporter

Target: FXYD7
Identifier: P58549
Protein name: FXYD domain-containing ion transport regulator 7